Kinetic measurements of one enzymatic reaction
Saccharomyces cerevisiae: D-arabinose 1-dehydrogenase (EC 1.1.1.116), ARA2 (Q04212). Source: NAD+-specific D-arabinose dehydrogenase and its contribution to erythroascorbic acid production in Saccharomyces cerevisiae (PMID 17097644).
  forward direction; recombinant; pH 8.2, 25 °C; Km(L-Fucose) 0.013 M, concentration(NAD+) 0.005 M, Vmax 7.333e-07 mol s^-1 g^-1

Reaction: NAD+ + L-Fucose <-> Unknown + NADH + H+ (SABIO-RK)